Organism: Plasmodium falciparum 3D7
Source: Malaria Parasite Metabolic Pathways (MPMP)

Roles in the map and the genes that fill them:
- Bud32 (EC 2.7.11.2): PF3D7_0708300 (EKC/KEOPS complex subunit BUD32)
- Cgi121: PF3D7_0511700 (EKC/KEOPS complex subunit CGI121)
- Kae1cyto (EC 2.3.1.234): PF3D7_1030600 (tRNA N6-adenosine threonylcarbamoyltransferase)

This is the pathway KEOPS complex

Category: Physiology > Apicoplast functions
